GP6: pathway-derived functional interactions
Reactome functional interaction network. Organism: Homo sapiens.

- GP6 is acted on by [expression control] ETS1, FLI1.
- GP6 is functionally linked, without direction, to [same complex, shared input] FCER1G, FYN, LYN, SYK.
- GP6 is inhibited by (-) [inhibition] MPIG6B, PTPN11, PTPN6.